Protein: Lepr (leptin receptor)
Organism: Mus musculus
Source: PhosphoSitePlus regulatory sites
Protein type: Membrane protein, integral; Receptor, cytokine
UniProt: P48356

Modified sites with a known effect (3):
- Y985 phosphorylation: QRQPSVKyATLVSND | function: activity, induced; molecular association, regulation; activity, inhibited; phosphorylation | process: signaling pathway regulation; transcription, altered | protein binding: SOCS3 (induced); SHP-2 (induced) | note: energy metabolism; attenuation of STAT3 phosphorylation; induces leptin signaling;  leptin signaling | PMID 10449753; 10799542; 11018044; 11085989; 11108838; 15634336; 19015522; 20059770; 20086094; 32348667
- Y1077 phosphorylation: HREKSVCyLGVTSVN | function: activity, induced; molecular association, regulation; activity, inhibited; phosphorylation | process: transcription, altered | protein binding: SOCS3 (induced) | note: inhibits STAT3 phosphorylation and acitivity; attenuation of STAT3 phosphorylation;  regulates glucose tolerance | PMID 11108838; 15634336; 19015522; 20059770
- Y1138 phosphorylation: SGENFVPyMPQFQTC | function: activity, induced; molecular association, regulation; activity, inhibited; phosphorylation | process: transcription, induced; signaling pathway regulation; transcription, altered | protein binding: SHP-2 (induced); STAT3 (induced) | note: mutation of this site  (Y3F) inhibits  JAK2/STAT3 pathway, which modulates energy homeostasis ; induces STAT3 phosphorylation  and LEPR-STAT3 signaling | PMID 10449753; 10799542; 11018044; 15634336; 18718905; 19015522; 22768838; 24302741
